Reaction: single-stranded DNA (CHEBI:9160) + water (CHEBI:15377) => 5'-end 2'-deoxyribonucleotide(2-) residue (CHEBI:136412) + 2'-deoxynucleoside 3'-monophosphate(2-) (CHEBI:131705) + hydron (CHEBI:15378)

Mechanism proposal 1 (rating 3 of 3): Based on the active site structure, one possible mechanism is that the Mg(II) ion at site 1 could help to activate the attacking water molecule, a Mg(II) at site 2 helps to stabilise the negative charge on the 3' oxyanion leaving group, and both ions are involved in stabilising the pentacovalent transition state. The attacking water is activated by Lys144, it is currently unclear if Lys144 also acts as a general acid/base, or simply activates the water.
Step 1. 
References: (PMID:9736624); (PMID:10739241); doi:10.1074/jbc.275.10.6928

Catalytic residues:
- Asp142 (Asp142 in PDB 1dmu chain A, CATH 3.40.600.20): metal ligand, modifies pKa
- Ile143 (Ile143 in PDB 1dmu chain A, CATH 3.40.600.20), main-C: metal ligand
- Asp116 (Asp116 in PDB 1dmu chain A, CATH 3.40.600.20): metal ligand
- Lys144 (Lys144 in PDB 1dmu chain A, CATH 3.40.600.20): electrostatic stabiliser, increase nucleophilicity

The enzyme is type II site-specific deoxyribonuclease,  BgII (EC 3.1.21.4), M-CSA entry 495. Reference protein: bglIR (O68557) of Bacillus subtilis.
The type-II restriction enzymes catalyse the endonucleolytic cleavage of DNA to give specific double-stranded fragments with terminal 5'-phosphates. This is a large group of enzymes which require only Mg(II) and recognise specific short DNA sequences and cleave either within, or at a short specific distance from, the recognition site. This entry represents the BgII family (IPR011543) which recognises the GCCNNNNNGGC motif and cleaves after N-4.
